Relations of Homo sapiens OR9A4 in Comparative Toxicogenomics Database, through Pathway Commons

OR9A4 is affected by atrazine [PMID 22378314]; benzo[a]pyrene [PMID 27901495]; bisphenol A [PMID 31601247]; cadmium atom [PMID 35301059]; copper(II) sulfate [PMID 19549813]; fulvestrant [PMID 31601247]; valproic acid [PMID 29154799].